Ovarian development regulation under heat stress enabled by lrp13a Drer
Organism: Danio rerio
Type: Gene Ontology causal activity model

Activities:
1. activity of lrp13a [mutant phenotype: PMID 40253379]
   is causally upstream of or within ovarian follicle development [mutant phenotype: PMID 40253379]

Gene products: lrp13a